Organism: Homo sapiens
Source: DisGeNet, disease

Members (2):
- CBS, MTRR

Category: Cystathionine beta-Synthase Deficiency Disease